Organism: Homo sapiens

Regulation collected from pathway and interaction resources:
Binding partners, no direction known: CEP126 [HPRD, SPIKE; PMID 16169070, 17145710]; COPS6 [HPRD, SPIKE; PMID 16169070, 17145710]

Intercellular roles and location: intracellular

Target: ROGDI
Identifier: Q9GZN7
Protein name: Protein rogdi homolog